3,N-dimethyl-N-(1-methyl-3-(4-methylpiperidin-1-yl)propyl)benzenesulfonamide
Homo sapiens, Comparative Toxicogenomics Database, MeSH C111309

Interactions in context:
- [3,N-dimethyl-N-(1-methyl-3-(4-methylpiperidin-1-yl)propyl)benzenesulfonamide binds to and results in decreased activity of HTR7 protein] inhibits the reaction [5-carboxamidotryptamine results in increased abundance of Cyclic AMP] (PMID 14578406)
